Organism: Enterococcus faecalis (strain ATCC 700802 / V583)

Sub-pathway: isopentenyl diphosphate from 1-deoxy-D-xylulose 5-phosphate
Step 3 of 6: 4-diphosphocytidyl-2-C-methyl-D-erythritol kinase, gene ispE (EF_0051), UniProt Q839U9, EC 2.7.1.148
  4-CDP-2-C-methyl-D-erythritol + ATP = 4-CDP-2-C-methyl-D-erythritol 2-phosphate + ADP + H(+) [RHEA:18437]
  Function: Catalyzes the phosphorylation of the position 2 hydroxy group of 4-diphosphocytidyl-2C-methyl-D-erythritol.
  Evidence for the pathway: by sequence model
Step 4 of 6: 2-C-methyl-D-erythritol 2,4-cyclodiphosphate synthase, gene ispF (EF_0042), UniProt Q839V8, EC 4.6.1.12
  4-CDP-2-C-methyl-D-erythritol 2-phosphate = 2-C-methyl-D-erythritol 2,4-cyclic diphosphate + CMP [RHEA:23864]
  Cofactors: a divalent metal cation
  Function: Involved in the biosynthesis of isopentenyl diphosphate (IPP) and dimethylallyl diphosphate (DMAPP), two major building blocks of isoprenoid compounds. Catalyzes the conversion of 4-diphosphocytidyl-2-C-methyl-D-erythritol 2-phosphate (CDP-ME2P) to 2-C-methyl-D-erythritol 2,4-cyclodiphosphate (ME-CPP) with a corresponding release of cytidine 5-monophosphate (CMP).
  Evidence for the pathway: by sequence model

Pathway: isopentenyl diphosphate biosynthesis via DXP pathway (isoprenoid biosynthesis) in Enterococcus faecalis (strain ATCC 700802 / V583).
